Escherichia_coli_MG1655_HMOs (BioModels MODEL2405300001): Styrene degradation
Organism: Escherichia coli
4 reactions and 3 genes.
The model assigns no subsystems; reactions are grouped by the KEGG pathway of their KEGG reaction, so a group may be only a fragment of its pathway.

1. Aldehyde dehydrogenase (phenylacetaldehyde, NAD) (ALDD19xr), EC 1.2.1.39, 1.2.1.5
   H2O + NAD+ + Phenylacetaldehyde <=> 2 H+ + NADH + Phenylacetic acid  (cytosol)
   Genes: NP_415903.4

2. Homogentisateoxygen 1 2 oxidoreductase  decyclizing (HGNTOR), EC 1.13.11.5
   Homogentisate + O2 => 4 Maleylacetoacetate + H+  (cytosol)

3. Maleylacetoacetate isomerase (MACACI), EC 5.2.1.2
   4 Maleylacetoacetate => 4 Fumarylacetoacetate  (cytosol)
   Genes: NP_416804.1 or NP_417696.1

4. Fumarylacetoacetase (FUMAC), EC 3.7.1.2
   4 Fumarylacetoacetate + H2O => Acetoacetate + Fumarate + H+  (cytosol)